Pathway: gluconeogenesis
Organism: Streptococcus pneumoniae serotype 19F (strain G54)

Class: Carbohydrate biosynthesis

Member: Glucose-6-phosphate isomerase, gene pgi (SPG_2009), UniProt B5E379, EC 5.3.1.9
  alpha-D-glucose 6-phosphate = beta-D-fructose 6-phosphate [RHEA:11816]
  Location: Cytoplasm
  Evidence for the pathway: by sequence model
Member: Triosephosphate isomerase, gene tpiA (SPG_1500), UniProt B5E6L7, EC 5.3.1.1
  D-glyceraldehyde 3-phosphate = dihydroxyacetone phosphate [RHEA:18585]
  Location: Cytoplasm
  Function: Involved in the gluconeogenesis. Catalyzes stereospecifically the conversion of dihydroxyacetone phosphate (DHAP) to D-glyceraldehyde-3-phosphate (G3P).
  Evidence for the pathway: by sequence model
